Caption: Model of cytokinin signal transduction pathway. The cytokinin receptor has the following domains: CHASE, cyclases/histidine kinases-associated sensory extracellular domain; HK, histidine kinase domain; REC, receiver domain. The asterisk designates the intracellular portion of the sensory kinase receptor (consisting of HK and REC), in this paper referred to as MtCRE1′. Histidine-containing phosphotransfer proteins (HPts) are activated by the sensory kinase that perceives the signal, and subsequently translocate to the nucleus to transfer the phosphate group to an Asp residue of a response regulator (RR). Adapted with modifications from [].
Paper: M. truncatula histidine-containing phosphotransfer protein: structural and biochemical insights into cytokinin transduction pathway in plants. M. Ruszkowski, et al. FEBS J. ;280(15):3709-3720. PMC3716865, F1
Pathway figure: Model of cytokinin signal transduction pathway
